MNXR119191: protein-N(pi)-phosphohistidine--L-sorbose phosphotransferase

Reaction: alpha-L-sorbofuranose 1-phosphate (MNXM148878) [side 1] + an [HPr]-L-histidine (MNXM162244) [side 1] = an [HPr protein]-Npi-phospho-L-histidine (MNXM162243) [side 1] + alpha-L-sorbofuranose (MNXM41466) [side 2]
Mass and charge balanced. Transport between compartments.
EC numbers: 2.7.1.206 (protein-N(pi)-phosphohistidine--L-sorbose phosphotransferase)

The same reaction in each source database:
- MetaCyc RXN-15174: an [HPr protein]-Npi-phospho-L-histidine [inside] + alpha-L-sorbofuranose [outside] => alpha-L-sorbofuranose 1-phosphate [inside] + an [HPr]-L-histidine [inside]
